BCO2, beta-carotene oxygenase 2 (Homo sapiens)
==============================================

Lipid-related gene in the LIPID MAPS Proteome Database (LMP001211). Gene ID 83875. UniProt B2RCV8, Q9BYV7.

Synonyms: B-DIOX-II; BCDO2
Map Location: 11q23.1
EC Number: 1.13.11.71
Summary: This gene encodes an enzyme which oxidizes carotenoids such as beta-carotene during the biosynthesis of vitamin A. Multiple transcript variants encoding different isoforms have been found for this gene. [provided by RefSeq, Jan 2012]
Catalytic Activity: All-trans-beta-carotene + O(2) = all-trans- 10'-apo-beta-carotenal + beta-ionone.
Cofactor: Name=Fe(2+); Xref=ChEBI
Function: Asymmetrically cleaves beta-carotene at the 9',10' double bond resulting in the formation of beta-apo-10'-carotenal and beta-ionone. Besides beta-carotene, lycopene is also oxidatively cleaved. The apocarotenals formed by this enzyme may be the precursors for the biosynthesis of retinoic acid or exert unknown physiological effects.
Similarity: Belongs to the carotenoid oxygenase family.
Subcellular Location: Mitochondrion .
Tissue Specificity: Highly expressed in retinal pigment epithelium. Also expressed in stomach, small intestine, liver, testis, kidney, adrenal gland, pancreas, heart, skeletal muscle and prostate (at protein level).
Reactome pathways: Diseases associated with visual transduction; Retinoid metabolism and transport; Visual phototransduction
GO function: metal ion binding (IEA); oxidoreductase activity, acting on single donors with incorporation of molecular oxygen, incorporation of two atoms of oxygen (IDA)
GO process: carotene catabolic process (IDA); carotene metabolic process (IDA); carotenoid metabolic process (ISS); oxidation-reduction process (IDA); regulation of mitochondrial membrane potential (ISS); regulation of reactive oxygen species metabolic process (ISS); retinal metabolic process (NAS); retinoic acid metabolic process (NAS)
GO component: intracellular (IC); mitochondrion (ISS)
Domains: Carotenoid oxygenase